LTL1, Li-tolerant lipase 1 (Arabidopsis thaliana)

Lipid-related gene in the LIPID MAPS Proteome Database (LMP010345). Gene ID 819584. UniProt Q9M8Y5.

Synonyms: ATLTL1; Li-tolerant lipase 1; LTL1; T6K12.9; T6K12_9
Alternate names: Li-tolerant lipase 1
EC Number: 3.1.1.-
Function: Involved in the mechanisms of salt tolerance. Mediates resistance to LiCl and NaCl. {ECO:0000269 PubMed:16930315}.
Induction: By high salinity (LiCl and NaCl). Also induced transiently by salicylic acid (SA). {ECO:0000269 PubMed:16930315}.
Similarity: Belongs to the 'GDSL' lipolytic enzyme family. {ECO:0000305}.
Subcellular Location: Secreted {ECO:0000305}.
Tissue Specificity: Mostly expressed in flowers, reproductive stems and rosette leaves, and, to a lower extent, in roots. {ECO:0000269 PubMed:16930315}.
BioCyc pathways: triacylglycerol degradation
GO function: hydrolase activity, acting on ester bonds (IEA)
GO process: hyperosmotic salinity response (IMP); lipid catabolic process (IEA); response to lithium ion (IMP); response to salicylic acid (IDA)
GO component: extracellular region (IEA)
Domains: Lipase, GDSL